Glycolysis in Trypanosoma brucei brucei (strain 927/4 GUTat10.1)

Class: Carbohydrate degradation

Sub-pathway: pyruvate from D-glyceraldehyde 3-phosphate
Step 3 of 5: 2,3-bisphosphoglycerate-independent phosphoglycerate mutase, gene PGAM, UniProt Q38AH1, EC 5.4.2.12
  (2R)-2-phosphoglycerate <=> (2R)-3-phosphoglycerate [RHEA:15901] PMID:10691985, PMID:11682175, PMID:21993954, PMID:22458781, PMID:17024352
  Cofactors: Mn(2+)
  Location: Cytoplasm
  Evidence for the pathway: curator inference (PMID:10691985)
